# 2-methyleneglutarate mutase
EC 5.4.99.4
Class: Isomerases > Intramolecular transferases > Transferring other groups
Systematic name: 2-methyleneglutarate carboxy-methylenemethylmutase
Also called: alpha-methyleneglutarate mutase

Reaction:
- 2-methyleneglutarate = 2-methylene-3-methylsuccinate

Reactions in KEGG:
- 2-Methyleneglutarate <=> Methylitaconate (R03908)

Substrates:
- 2-methyleneglutarate

Products:
- 2-methylene-3-methylsuccinate

Pathways:
- Nicotinate and nicotinamide metabolism (map00760)
- Microbial metabolism in diverse environments (map01120)

Comment:
- Requires a cobamide cofactor.

Orthologs:
- 2-methyleneglutarate mutase (mgm, K20450)

History:
- EC 5.4.99.4 created 1972

References:
- Kung HF et al. Nicotinic acid metabolism. V. A cobamide coenzyme-dependent conversion of alpha-methyleneglutaric acid to dimethylmaleic acid. Proc Natl Acad Sci U S A 65:978-84 (1970) PMID:5266166
- Kung HF and Stadtman TC. Nicotinic acid metabolism. VI. Purification and properties of alpha-methyleneglutarate mutase (B 12-dependent) and methylitaconate isomerase. J Biol Chem 246:3378-88 (1971) PMID:5574401
